Organism: Desulfovibrio salexigens DSM 2638
Source: RegPrecise 3
Regulator type: RNA regulatory element
Size: 1 genes in 1 operons
Method: comparative genomics reconstruction; positions are relative to the first gene's start codon

Regulated operons:
Operon ribB
  Element: GACAGTCTTACCGCA... at -107 (score 124.8)
  ribB (Desal_2097): 3,4-dihydroxy-2-butanone 4-phosphate synthase

Regulon: FMN regulon
Biological process: Riboflavin biosynthesis
Effector: Flavin mononucleotide
Regulator family: RF00050
Regulog: FMN - Desulfovibrionales
